mafaa (ZFIN:ZDB-GENE-010605-3)
Organism: Danio rerio
Type: Gene Ontology causal activity model

Annotated activities:
- mafaa has sequence-specific DNA binding [PMID 11134968]